Reaction: 5,8-Dihydroxy-hydronaphthoquinone + 2 NADP(+) = 2 NADPH + naphthazarin
Not balanced or not checked.
Compounds:
- 5,8-Dihydroxy-hydronaphthoquinone (MNXM164335; sabiorkM:25622)
- NADP(+) (MNXM5; chebi:58349), C21H25N7O17P3, charge -3, SMILES NC(=O)C1=CC=C[N+]([C@@H]2O[C@H](COP(=O)([O-])OP(=O)([O-])OC[C@H]3O[C@@H](N4C=NC5=C4N=CN=C5N)[C@H](OP(=O)([O-])[O-])[C@@H]3O)[C@@H](O)[C@H]2O)=C1
- NADPH (MNXM738702; chebi:57783), C21H26N7O17P3, charge -4, SMILES NC(=O)C1=CN([C@@H]2O[C@H](COP(=O)([O-])OP(=O)([O-])OC[C@H]3O[C@@H](N4C=NC5=C4N=CN=C5N)[C@H](OP(=O)([O-])[O-])[C@@H]3O)[C@@H](O)[C@H]2O)C=CC1
- naphthazarin (MNXM739099; chebi:28849), C10H6O4, charge 0, SMILES O=C1C=CC(=O)C2=C1C(O)=CC=C2O

The same reaction in each source database:
- SABIO-RK: 2 H+ + 2 NADPH + Naphthazarin = 2 NADP+ + 5,8-Dihydroxy-hydronaphthoquinone

Names: mycothione reductase; thioredoxin-disulfide reductase (NADPH)
EC numbers: 1.8.1.15 (mycothione reductase); 1.8.1.9 (thioredoxin-disulfide reductase (NADPH))
Source identifiers: SABIO-RK 10729
MetaNetX MNXR129987
